# Prednisolone 21-all-cis-farnesylate
KEGG compound C13554

[Properties]
Formula: C36H50O6
Exact mass: 578.3607
Mol weight: 578.7786

[Cross-references]
CAS: 118244-45-4
PubChem: 586237
ChEBI: 32042
NIKKAJI: J2.784.702A
